Kinetic measurements of one enzymatic reaction
Mycobacterium abscessus: 2-heptyl-1-hydroxyquinolin-4(1H)-one methyltransferase (EC 2.1.1.374), htm (B1MCE2). Source: Modification of the Pseudomonas aeruginosa toxin 2-heptyl-1-hydroxyquinolin-4(1H)-one and other secondary metabolites by methyltransferases from mycobacteria (PMID 33064871).
  - forward direction; rate law Michaelis-Menten; recombinant; 30 °C; specific enz. activity 6.333e-05 ± 6.667e-06 katal g^-1, kcat 2 ± 0.3 s^-1, kcat/Km(2-Heptyl-4-hydroxyquinoline-N-oxide) 2e+05 ± 4e+04 M^-1 s^-1, concentration(S-Adenosyl-L-methionine) 0.0001 M, Km(2-Heptyl-4-hydroxyquinoline-N-oxide) 9.8e-06 ± 1.2e-06 M, concentration(2-Heptyl-4-hydroxyquinoline-N-oxide) 5e-06 to 0.00015 M
  - forward direction
Mycobacterium tuberculosis: 2-heptyl-1-hydroxyquinolin-4(1H)-one methyltransferase (EC 2.1.1.374), htm (P9WKL5). Source: Modification of the Pseudomonas aeruginosa toxin 2-heptyl-1-hydroxyquinolin-4(1H)-one and other secondary metabolites by methyltransferases from mycobacteria (PMID 33064871).
  - forward direction; rate law Michaelis-Menten; recombinant; 30 °C; Km(2-Heptyl-4-hydroxyquinoline-N-oxide) 9.4e-06 ± 4e-06 M, kcat 0.8 ± 0.2 s^-1, concentration(2-Heptyl-4-hydroxyquinoline-N-oxide) 5e-06 to 0.00015 M, concentration(S-Adenosyl-L-methionine) 0.0001 M, kcat/Km(2-Heptyl-4-hydroxyquinoline-N-oxide) 9e+04 ± 4e+04 M^-1 s^-1, specific enz. activity 2.333e-05 ± 3.333e-06 katal g^-1
  - forward direction

Reaction: S-Adenosyl-L-methionine + 2-Heptyl-4-hydroxyquinoline-N-oxide <-> H+ + S-Adenosyl-L-homocysteine + 2-Heptyl-1-methoxy-4(1H)-quinolinone (SABIO-RK)